Caption: The role of the K+ channels. A, top). Schematic diagram of ROMK on the apical membrane of the thick ascending loop of Henle. Na+, K+ and Cl− are taken up by NKCC2, however, as luminal K+ is low, K+ must be recycled back to the lumen by ROMK. The removal K together with the activity of ClC-Kb ensures that the cell maintains a transcellular electrical potential, that in turn enables Na absorption by the paracellular pathway. Bottom, Disruption of ROMK impairs both the activity of NKCC2 and also disrupts the transcellular extracellular electrical potential. Thus, Na+ absorbtion is impaired. Note, however, that the phenotype of the ROMK knockout mice is not as severe as NKCC2 mutations, suggesting that alternative K+ influx pathways are still available. B, top). Schematic diagram of the role of Kir4.1 on the basolateral membrane in the distal convoluted tubule. Bottom, Mutations to Kir4.1 impair moment of K+ out of the cell
Paper: Ion Channels in Renal Disease. Ivana Y. Kuo, et al. Chem Rev. ;112(12):6353-6372. PMC3511917, F8
Pathway figure: The K+ channels
